Promegestone
Xenopus laevis, Comparative Toxicogenomics Database, MeSH D011397

Interactions in context:
- Promegestone binds to and results in increased activity of PGR.L protein (PMID 17021048)
